MNXR204601: reaction in the MetaNetX namespace

Reaction: N-(2-hydroxyethyl)eicosa-8,11,14-trienamide (MNXM1369075) + phosphatidate(2-) (MNXM1564049) = 1-Dihomo-Linolenoylglycerophosphoethanolamine (20:3, Delta 8, 11, 14) (MNXM1560722) + H2O (WATER)
Not balanced or not checked.
Compounds:
- N-(2-hydroxyethyl)eicosa-8,11,14-trienamide (MNXM1369075; chebi:93379), C22H39NO2, charge 0, SMILES CCCCCC=CCC=CCC=CCCCCCCC(=O)NCCO
- phosphatidate(2-) (MNXM1564049; vmhM:pa_hs), C5H5O8P*2, charge -2, SMILES [*]C(=O)OCC(COP(=O)([O-])[O-])OC([*])=O
- 1-Dihomo-Linolenoylglycerophosphoethanolamine (20:3, Delta 8, 11, 14) (MNXM1560722; vmhM:pedh203_hs), C25H46NO7P, charge 0, SMILES CCCCCC=CCC=CCC=CCCCCCCC(=O)OCC(O)COP(=O)(O)OCCN
- H2O (WATER; mnx:WATER), H2O, charge 0, SMILES [H]O[H]

The same reaction in each source database:
- VMH DIHOLINETH: Water + 1-Dihomo-Linolenoylglycerophosphoethanolamine (20:3, Delta 8, 11, 14) => phosphatidate(2-) + Dihomo-Gamma-Linolenoyl Ethanolamide
